Reaction: D-apionate:NAD+ oxidoreductase (isomerizing)
KEGG reaction R12503

## Equation
D-Apionate + NAD+ <=> 3-Oxoisoapionate + NADH + H+

## Compounds
* NAD+ (C00003, C21H28N7O14P2)
* NADH (C00004, C21H29N7O14P2)
* H+ (C00080, H)
* D-Apionate (C22219)
* 3-Oxoisoapionate (C22220, C5H8O6)

## Enzymes
* D-apionate oxidoisomerase (EC 1.1.1.421)

## Cross-references
* RHEA: 57047
